Defective CYP4F22 causes ARCI5

Organism: Homo sapiens
Source: Reactome R-HSA-5579005

Parent pathway: Metabolic disorders of biological oxidation enzymes

Cytochrome P450 4F22 (CYP4F22) is thought to 20-hydroxylate trioxilin A3 (TrXA3), an intermediary metabolite from the 12(R)-lipoxygenase pathway. This pathway is implicated in proliferative skin diseases. The major products of arachidonic acid in keratinocytes are 12- and 15-HETE which undergo biotransformation to products involved in skin hydration. CYP4F22 mutations can lead to autosomal recessive congenital ichthyosis 5 (ARCI5) (Lefevre et al. 2006, Lugassy et al. 2008).
PMID: 18034255, 16436457

Steps:

(1) Defective CYP4F22 does not 20-hydroxylate TrXA3
Cytochrome P450 4F22 (CYP4F22) is thought to 20-hydroxylate trioxilin A3 (TrXA3), an intermediary metabolite from the 12(R)-lipoxygenase pathway. This pathway is implicated in proliferative skin diseases. The major products of arachidonic acid in keratinocytes are 12- and 15-HETE which undergo biotransformation to products involved in skin hydration. CYP4F22 mutations can lead to autosomal recessive congenital ichthyosis (ARCI). Mutations causing ARCI5 include H435Y, H436D, R243H and W521* (Lefevre et al. 2006, Lugassy et al. 2008).
Failed reaction: it does not take place, and no products form. Normal inputs: NADPH + O2 + TrXA3 + H+
Takes place in: cytosol
Defective catalyst: CYP4F22 mutants [endoplasmic reticulum membrane], lacking its normal monooxygenase activity
Where:
  TrXA3 = (5Z,9E,12S,14Z)-8,11,12-trihydroxyicosa-5,9,14-trienoate
  CYP4F22 mutants = any of CYP4F22 H435Y, CYP4F22 H436D, CYP4F22 R243H, CYP4F22 W521*
PMID: 18034255, 16436457

Participating genes (1): CYP4F22